RSL3 compound
Rattus norvegicus, Comparative Toxicogenomics Database, MeSH C587550

Effects on cell and tissue processes:
- RSL3 compound promotes the reaction [[Matrines affects cellular iron ion homeostasis] which results in increased abundance of Iron], in Heart, Cells, Cultured (PMID 38723914)
- RSL3 compound promotes the reaction [[Matrines affects cellular response to oxidative stress] which results in increased abundance of Malondialdehyde], in Heart, Cells, Cultured (PMID 38723914)
- RSL3 compound promotes the reaction [[Matrines affects cysteine metabolic process] which results in decreased abundance of Cysteine], in Heart, Cells, Cultured (PMID 38723914)
- RSL3 compound promotes the reaction [[Matrines affects glutathione metabolic process] which results in decreased abundance of Glutathione], in Heart, Cells, Cultured (PMID 38723914)
- RSL3 compound promotes the reaction [[Matrines affects lipid oxidation] which results in increased abundance of Lipid Peroxides], in Heart, Cells, Cultured (PMID 38723914)
- RSL3 compound promotes the reaction [Matrines results in increased negative regulation of mitochondrial membrane potential], in Heart, Cells, Cultured (PMID 38723914)
- RSL3 compound promotes the reaction [Matrines results in increased positive regulation of ferroptosis], in Heart, Cells, Cultured (PMID 38723914)
- RSL3 compound promotes the reaction [[Matrines affects reactive oxygen species metabolic process] which results in increased abundance of Reactive Oxygen Species], in Heart, Cells, Cultured (PMID 38723914)
